Methyl Methanesulfonate - effect of drug on gene transcription

Organism: Plasmodium falciparum 3D7
Source: Malaria Parasite Metabolic Pathways (MPMP)

Proteins in the map:
- PF3D7_0105300: cyclase-associated protein
- PF3D7_0519200: V-type proton ATPase 16 kDa proteolipid subunit
- PF3D7_0522500: 50S ribosomal protein L17, apicoplast, putative
- PF3D7_0705900: ATP synthase subunit C, putative
- PF3D7_0718300: cysteine repeat modular protein 2
- PF3D7_0905300: dynein heavy chain, putative
- PF3D7_1022300: ZIP domain-containing protein, putative, ZIPCO
- PF3D7_1025600: COX17 cytochrome c oxidase copper chaperone, putative
- PF3D7_1032500: DER1-like protein, putative
- PF3D7_1110700: actin-like protein, putative
- PF3D7_1143200: DnaJ protein, putative
- PF3D7_1218400: triose or hexose phosphate/phosphate translocator, putative
- PF3D7_1311400: AP-1 complex subunit mu-1
- PF3D7_1444300: 1-acyl-sn-glycerol-3-phosphate acyltransferase, putative
- PF3D7_1456800: V-type H(+)-translocating pyrophosphatase, putative, VP1
- PF3D7_1475400: cysteine repeat modular protein 4
- PF3D7_1477800: acyl-CoA binding protein

Category: Drug > Mode of action
